Organism: Homo sapiens
Source: CORUM
Cell line: monocytes (isolated from peripheral venous blood of young healthy individuals)
Purification: anti bait coimmunoprecipitation
Reference: PMID 18079407

Subunits (2):
- FLT1 (fms related receptor tyrosine kinase 1): Vascular endothelial growth factor receptor 1
- PGF (placental growth factor): Placenta growth factor

Complex: FLT1-PLGF-1 complex
Both vascular endothelial growth factor-A (VEGF-A) and placenta growth factor (PlGF-1) bind to VEGFR-1 (FLT1) and activate VEGFR-1-dependent signaling pathways in primary human monocytes, leading to the activation of several intracellular signaling pathways. These pathways are crucial in mediating signalling for monocyte chemotaxis (PMID: 18079407). In contrast, in porcine aortic endothelial cells, activation of VEGFR-1 (FLT1) failed to trigger endothelial cell migration (PMID: 7929439). PlGF-1 is a isoform of PGF that occurs in colon and mammary carcinomas.
Synonyms: FLT1-PGF-isoform1 complex; VEGFR1-PGF-isoform1 complex
Functions: angiogenesis; cell surface receptor protein tyrosine kinase signaling pathway; cell migration; vascular endothelial growth factor signaling pathway; monocyte activation; vascular endothelial growth factor receptor signaling pathway
Drugs: Aflibercept is a soluble VEGF decoy receptor which binds to PlGF (PGF) and inhibits VEGFR1 (FLT1) signaling by trapping the PlGF (PGF) ligand (PMID: 31351870).
